7,8-dihydroneopterin triphosphate biosynthesis in Leptospira interrogans serogroup Icterohaemorrhagiae serovar Lai (strain 56601)

Class: Cofactor biosynthesis

Sub-pathway: 7,8-dihydroneopterin triphosphate from GTP
Step 1 of 1: GTP cyclohydrolase 1, gene folE (LA_4255), UniProt Q8EYG1, EC 3.5.4.16
  GTP + H2O = 7,8-dihydroneopterin 3'-triphosphate + formate + H(+) [RHEA:17473]
  Evidence for the pathway: by sequence model
